a neolactoside IV(3)-alpha-NeuAc-nLc4Cer(d18:1(4E)) + H2O = a neolactoside nLc4Cer(d18:1(4E)) + N-acetylneuraminate
Rhea reaction RHEA:47852

Left side:
- a neolactoside IV(3)-alpha-NeuAc-nLc4Cer(d18:1(4E)) [α-N-acetylneuraminosyl-(2→3)-β-D-galactosyl-(1→4)-N-acetyl-β-D-glucosaminyl-(1→3)-β-D-galactosyl-(1→4)-β-D-glucosylceramide(1−)]: CHEBI:58665; formula C56H95N3O31R, charge -1; SMILES *C(=O)N[C@@H](CO[C@@H]1O[C@H](CO)[C@@H](O[C@@H]2O[C@H](CO)[C@H](O)[C@H](O[C@@H]3O[C@H](CO)[C@@H](O[C@@H]4O[C@H](CO)[C@H](O)[C@H](O[C@]5(C(=O)[O-])C[C@H](O)[C@@H](NC(C)=O)[C@H]([C@H](O)[C@H](O)CO)O5)[C@H]4O)[C@H](O)[C@H]3NC(C)=O)[C@H]2O)[C@H](O)[C@H]1O)[C@H](O)/C=C/CCCCCCCCCCCCC
- H2O [water]: CHEBI:15377; formula H2O, charge 0; SMILES O
Right side:
- a neolactoside nLc4Cer(d18:1(4E)) [β-D-galactosyl-(1→4)-N-acetyl-β-D-glucosaminyl-(1→3)-β-D-galactosyl-(1→4)-β-D-glucosylceramide]: CHEBI:17006; formula C45H79N2O23R, charge 0; SMILES [1*]C(=O)N[C@@H](CO[C@@H]1O[C@H](CO)[C@@H](O[C@@H]2O[C@H](CO)[C@H](O)[C@H](O[C@@H]3O[C@H](CO)[C@@H](O[C@@H]4O[C@H](CO)[C@H](O)[C@H](O)[C@H]4O)[C@H](O)[C@H]3NC(C)=O)[C@H]2O)[C@H](O)[C@H]1O)[C@H](O)/C=C/CCCCCCCCCCCCC
- N-acetylneuraminate: CHEBI:35418; formula C11H18NO9, charge -1; SMILES CC(=O)N[C@H]1[C@H]([C@H](O)[C@H](O)CO)OC(O)(C(=O)[O-])C[C@@H]1O
Reaction SMILES (left to right): *C(=O)N[C@@H](CO[C@@H]1O[C@H](CO)[C@@H](O[C@@H]2O[C@H](CO)[C@H](O)[C@H](O[C@@H]3O[C@H](CO)[C@@H](O[C@@H]4O[C@H](CO)[C@H](O)[C@H](O[C@]5(C(=O)[O-])C[C@H](O)[C@@H](NC(C)=O)[C@]([H])([C@H](O)[C@H](O)CO)O5)[C@H]4O)[C@H](O)[C@H]3NC(C)=O)[C@H]2O)[C@H](O)[C@H]1O)[C@H](O)/C=C/CCCCCCCCCCCCC.[H]O[H]>>[1*]C(=O)N[C@@H](CO[C@@H]1O[C@H](CO)[C@@H](O[C@@H]2O[C@H](CO)[C@H](O)[C@H](O[C@@H]3O[C@H](CO)[C@@H](O[C@@H]4O[C@H](CO)[C@H](O)[C@H](O)[C@H]4O)[C@H](O)[C@H]3NC(C)=O)[C@H]2O)[C@H](O)[C@H]1O)[C@H](O)/C=C/CCCCCCCCCCCCC.[H][C@@]1([C@H](O)[C@H](O)CO)OC(O)(C(=O)[O-])C[C@H](O)[C@H]1NC(C)=O
Status: approved, chemically balanced.

Enzymes curated in Swiss-Prot (3 proteins, 3 organisms):
- Homo sapiens (Human): NEU2, Sialidase-2 (Q9Y3R4; physiological direction left-to-right; experimental; PMID:14613940)
- Mus musculus (Mouse): Neu2, Sialidase-2 (Q9JMH3; physiological direction left-to-right; by similarity)
- Rattus norvegicus (Rat): Neu2, Sialidase-2 (Q64627; physiological direction left-to-right; by similarity)

Literature: PMID:14613940
